SynGO synapse annotation of Arf1
GO-CAM causal activity model. Organism: Rattus norvegicus.
Rationale: Fig3 shows that ARF1 depletion results in reduced F-actin (Fig3A) and reduced F-actin dynamic (Fig3D/E) in spines of rat hippocampal neurons, indicating that ARF1 regulates actin polymerisation in the spine. This phenotype can be rescued by reintroducing ARF1 indicating that it is specific.. Experimental description: M&M: "Rat embryonic hippocampal neuronal cultures were prepared from E18"

Annotated activities:
1. activity of Arf1 [RNAi, cell-based assay, confocal microscopy, fluorescence recovery after photobleaching: PMID 23889934]
   part of: postsynaptic actin cytoskeleton organization (occurs in glutamatergic synapse (part of hippocampal formation)) [PMID 23889934]

Gene products: Arf1